Curated chemical-gene interactions, Comparative Toxicogenomics Database
Organism: Rattus norvegicus

The compound results in increased phosphorylation of protein:
- Gsk3b (PMID 33764184)

Interactions in context:
- the compound inhibits the reaction [Glucose results in increased expression of BAX protein] (PMID 33764184)
- the compound inhibits the reaction [Glucose results in decreased expression of BCL2 protein] (PMID 33764184)
- the compound inhibits the reaction [Methamphetamine results in decreased expression of BDNF protein] (PMID 32162539)
- 2-(2-amino-3-methoxyphenyl)-4H-1-benzopyran-4-one affects the reaction [[the compound co-treated with rhyncophylline] affects the reaction [1-Methyl-4-phenylpyridinium affects the expression of CASP3 mRNA]] (PMID 33645131)
- 2-(4-morpholinyl)-8-phenyl-4H-1-benzopyran-4-one affects the reaction [[the compound co-treated with rhyncophylline] affects the reaction [1-Methyl-4-phenylpyridinium affects the expression of CASP3 mRNA]] (PMID 33645131)
- [the compound co-treated with rhyncophylline] affects the reaction [1-Methyl-4-phenylpyridinium affects the expression of CASP3 mRNA] (PMID 33645131)
- the compound inhibits the reaction [Glucose results in increased cleavage of CASP3 protein] (PMID 33764184)
- Lithium Chloride affects the reaction [[the compound co-treated with rhyncophylline] affects the reaction [1-Methyl-4-phenylpyridinium affects the expression of CASP3 mRNA]] (PMID 33645131)
- 4-benzyl-2-methyl-1,2,4-thiadiazolidine-3,5-dione inhibits the reaction [the compound inhibits the reaction [Glucose results in decreased activity of CAT protein]] (PMID 33764184)
- the compound inhibits the reaction [Glucose results in decreased activity of CAT protein] (PMID 33764184)
- NFE2L2 protein affects the reaction [the compound inhibits the reaction [Glucose results in decreased activity of CAT protein]] (PMID 33764184)
- the compound inhibits the reaction [Methamphetamine results in decreased phosphorylation of CREB1 protein] (PMID 32162539)
- [Glucose co-treated with the compound] affects the expression of GCLC mRNA (PMID 33764184)
- [Glucose co-treated with the compound] affects the expression of GCLM mRNA (PMID 33764184)
- the compound inhibits the reaction [Rotenone results in increased expression of GJA1 mRNA] (PMID 23783886)
- the compound inhibits the reaction [Rotenone results in increased expression of GJA1 protein] (PMID 23783886)
- the compound inhibits the reaction [Rotenone results in increased phosphorylation of GJA1 protein] (PMID 23783886)
- the compound inhibits the reaction [Glucose results in decreased phosphorylation of GSK3B protein] (PMID 33764184)
- the compound inhibits the reaction [3,3'-iminodipropionitrile results in increased expression of HMGB1 protein] (PMID 31468582)
- 2-(2-amino-3-methoxyphenyl)-4H-1-benzopyran-4-one affects the reaction [[the compound co-treated with rhyncophylline] affects the reaction [1-Methyl-4-phenylpyridinium affects the expression of HMOX1 protein]] (PMID 33645131)
- 2-(4-morpholinyl)-8-phenyl-4H-1-benzopyran-4-one affects the reaction [[the compound co-treated with rhyncophylline] affects the reaction [1-Methyl-4-phenylpyridinium affects the expression of HMOX1 protein]] (PMID 33645131)
- [the compound co-treated with rhyncophylline] affects the reaction [1-Methyl-4-phenylpyridinium affects the expression of HMOX1 protein] (PMID 33645131)
- the compound inhibits the reaction [3,3'-iminodipropionitrile results in decreased expression of HMOX1 protein] (PMID 31468582)
- Lithium Chloride affects the reaction [[the compound co-treated with rhyncophylline] affects the reaction [1-Methyl-4-phenylpyridinium affects the expression of HMOX1 protein]] (PMID 33645131)
- the compound inhibits the reaction [3,3'-iminodipropionitrile results in increased expression of IL1B protein] (PMID 31468582)
- the compound inhibits the reaction [4-iodo-2,5-dimethoxyphenylisopropylamine results in increased expression of IL1B protein] (PMID 30790395)
- the compound inhibits the reaction [3,3'-iminodipropionitrile results in increased expression of IL6 protein] (PMID 31468582)
- the compound inhibits the reaction [4-iodo-2,5-dimethoxyphenylisopropylamine results in increased expression of IL6 protein] (PMID 30790395)
- the compound inhibits the reaction [4-iodo-2,5-dimethoxyphenylisopropylamine results in increased phosphorylation of MAPK8 protein] (PMID 30790395)
- the compound inhibits the reaction [Glucose results in decreased phosphorylation of MTOR protein] (PMID 33764184)
- the compound inhibits the reaction [4-iodo-2,5-dimethoxyphenylisopropylamine results in increased expression of MYD88 protein] (PMID 30790395)
- 4-benzyl-2-methyl-1,2,4-thiadiazolidine-3,5-dione inhibits the reaction [[Glucose co-treated with the compound] affects the localization of NFE2L2 protein] (PMID 33764184)
- the compound inhibits the reaction [3,3'-iminodipropionitrile results in decreased expression of NFE2L2 protein] (PMID 31468582)
- [Glucose co-treated with the compound] affects the localization of NFE2L2 protein (PMID 33764184)
- the compound inhibits the reaction [3,3'-iminodipropionitrile results in increased phosphorylation of NFKBIA protein] (PMID 31468582)
- 2-(2-amino-3-methoxyphenyl)-4H-1-benzopyran-4-one affects the reaction [[the compound co-treated with rhyncophylline] affects the reaction [1-Methyl-4-phenylpyridinium affects the expression of NQO1 protein]] (PMID 33645131)
- 2-(4-morpholinyl)-8-phenyl-4H-1-benzopyran-4-one affects the reaction [[the compound co-treated with rhyncophylline] affects the reaction [1-Methyl-4-phenylpyridinium affects the expression of NQO1 protein]] (PMID 33645131)
- [the compound co-treated with rhyncophylline] affects the reaction [1-Methyl-4-phenylpyridinium affects the expression of NQO1 protein] (PMID 33645131)
- Lithium Chloride affects the reaction [[the compound co-treated with rhyncophylline] affects the reaction [1-Methyl-4-phenylpyridinium affects the expression of NQO1 protein]] (PMID 33645131)
- [Glucose co-treated with the compound] affects the expression of PRDX1 mRNA (PMID 33764184)
- the compound inhibits the reaction [Methamphetamine results in decreased expression of and results in decreased phosphorylation of PRKACA protein] (PMID 32162539)
- the compound inhibits the reaction [3,3'-iminodipropionitrile results in increased phosphorylation of RELA protein] (PMID 31468582)
- the compound inhibits the reaction [4-iodo-2,5-dimethoxyphenylisopropylamine results in increased phosphorylation of RELA protein] (PMID 30790395)
- the compound inhibits the reaction [Glucose results in decreased phosphorylation of RPS6KB1 protein] (PMID 33764184)
- the compound inhibits the reaction [4-iodo-2,5-dimethoxyphenylisopropylamine results in increased expression of TLR4 protein] (PMID 30790395)
- the compound inhibits the reaction [3,3'-iminodipropionitrile results in increased expression of TNF protein] (PMID 31468582)
- the compound inhibits the reaction [4-iodo-2,5-dimethoxyphenylisopropylamine results in increased expression of TNF protein] (PMID 30790395)
- [Glucose co-treated with the compound] affects the expression of TXNRD1 mRNA (PMID 33764184)

Effects on cell and tissue processes:
- the compound inhibits the reaction [4-iodo-2,5-dimethoxyphenylisopropylamine affects adult behavior] (PMID 30790395)
- 2-(2-amino-3-methoxyphenyl)-4H-1-benzopyran-4-one affects the reaction [[the compound co-treated with rhyncophylline] inhibits the reaction [1-Methyl-4-phenylpyridinium results in increased apoptotic process]], in PC12 Cells (PMID 33645131)
- 2-(4-morpholinyl)-8-phenyl-4H-1-benzopyran-4-one affects the reaction [[the compound co-treated with rhyncophylline] inhibits the reaction [1-Methyl-4-phenylpyridinium results in increased apoptotic process]], in PC12 Cells (PMID 33645131)
- BDNF protein affects the reaction [the compound inhibits the reaction [Methamphetamine results in increased apoptotic process]], in Cerebral Cortex, Neurons, Cells, Cultured (PMID 32162539)
- [the compound co-treated with rhyncophylline] inhibits the reaction [1-Methyl-4-phenylpyridinium results in increased apoptotic process], in PC12 Cells (PMID 33645131)
- the compound inhibits the reaction [Glucose results in increased apoptotic process], in Myocytes, Cardiac, Cell Line (PMID 33764184)
- the compound inhibits the reaction [Methamphetamine results in increased apoptotic process], in Cerebral Cortex, Neurons, Cells, Cultured (PMID 32162539)
- Lithium Chloride affects the reaction [[the compound co-treated with rhyncophylline] inhibits the reaction [1-Methyl-4-phenylpyridinium results in increased apoptotic process]], in PC12 Cells (PMID 33645131)
- BDNF protein affects the reaction [the compound inhibits the reaction [Methamphetamine results in decreased axon extension]], in Cerebral Cortex, Neurons, Cells, Cultured (PMID 32162539)
- the compound inhibits the reaction [Methamphetamine results in decreased axon extension], in Cerebral Cortex, Neurons, Cells, Cultured (PMID 32162539)
- 4-benzyl-2-methyl-1,2,4-thiadiazolidine-3,5-dione inhibits the reaction [the compound inhibits the reaction [Glucose results in decreased cellular metabolic process]], in Myocytes, Cardiac, Cell Line (PMID 33764184)
- the compound inhibits the reaction [Glucose results in decreased cellular metabolic process], in Myocytes, Cardiac, Cell Line (PMID 33764184)
- the compound inhibits the reaction [Methamphetamine results in decreased cellular metabolic process], in Cerebral Cortex, Neurons, Cells, Cultured (PMID 32162539)
- NFE2L2 protein affects the reaction [the compound inhibits the reaction [Glucose results in decreased cellular metabolic process]], in Myocytes, Cardiac, Cell Line (PMID 33764184)
- 4-benzyl-2-methyl-1,2,4-thiadiazolidine-3,5-dione inhibits the reaction [the compound inhibits the reaction [[Glucose results in increased detection of oxidative stress] which results in decreased activity of CAT protein]], in Myocytes, Cardiac, Cell Line (PMID 33764184)
- 4-benzyl-2-methyl-1,2,4-thiadiazolidine-3,5-dione inhibits the reaction [the compound inhibits the reaction [[Glucose results in increased detection of oxidative stress] which results in decreased superoxide dismutase activity]], in Myocytes, Cardiac, Cell Line (PMID 33764184)
- the compound inhibits the reaction [Glucose results in increased detection of oxidative stress], in Myocytes, Cardiac, Cell Line (PMID 33764184)
- the compound inhibits the reaction [[Glucose results in increased detection of oxidative stress] which results in decreased abundance of Glutathione], in Myocytes, Cardiac, Cell Line (PMID 33764184)
- the compound inhibits the reaction [[Glucose results in increased detection of oxidative stress] which results in decreased activity of CAT protein], in Myocytes, Cardiac, Cell Line (PMID 33764184)
- the compound inhibits the reaction [[Glucose results in increased detection of oxidative stress] which results in decreased superoxide dismutase activity], in Myocytes, Cardiac, Cell Line (PMID 33764184)
- the compound inhibits the reaction [[Glucose results in increased detection of oxidative stress] which results in increased abundance of Reactive Oxygen Species], in Myocytes, Cardiac, Cell Line (PMID 33764184)
- NFE2L2 protein affects the reaction [the compound inhibits the reaction [[Glucose results in increased detection of oxidative stress] which results in decreased abundance of Glutathione]], in Myocytes, Cardiac, Cell Line (PMID 33764184)
- NFE2L2 protein affects the reaction [the compound inhibits the reaction [[Glucose results in increased detection of oxidative stress] which results in decreased activity of CAT protein]], in Myocytes, Cardiac, Cell Line (PMID 33764184)
- NFE2L2 protein affects the reaction [the compound inhibits the reaction [[Glucose results in increased detection of oxidative stress] which results in decreased superoxide dismutase activity]], in Myocytes, Cardiac, Cell Line (PMID 33764184)
- NFE2L2 protein affects the reaction [the compound inhibits the reaction [[Glucose results in increased detection of oxidative stress] which results in increased abundance of Reactive Oxygen Species]], in Myocytes, Cardiac, Cell Line (PMID 33764184)
- the compound inhibits the reaction [3,3'-iminodipropionitrile results in increased gamma-aminobutyric acid biosynthetic process], in Corpus Striatum (PMID 31468582)
- the compound inhibits the reaction [3,3'-iminodipropionitrile results in increased glutamate biosynthetic process], in Corpus Striatum (PMID 31468582)
- 4-benzyl-2-methyl-1,2,4-thiadiazolidine-3,5-dione inhibits the reaction [the compound inhibits the reaction [Glucose results in increased lactate dehydrogenase activity]], in Myocytes, Cardiac, Cell Line, Extracellular Fluid (PMID 33764184)
- the compound inhibits the reaction [Glucose results in increased lactate dehydrogenase activity], in Myocytes, Cardiac, Cell Line, Extracellular Fluid (PMID 33764184)
- NFE2L2 protein affects the reaction [the compound inhibits the reaction [Glucose results in increased lactate dehydrogenase activity]], in Myocytes, Cardiac, Cell Line, Extracellular Fluid (PMID 33764184)
- [the compound co-treated with rhyncophylline] affects the reaction [1-Methyl-4-phenylpyridinium affects lipid catabolic process], in PC12 Cells (PMID 33645131)
- the compound inhibits the reaction [3,3'-iminodipropionitrile results in increased lipid catabolic process], in Corpus Striatum (PMID 31468582)
- the compound inhibits the reaction [3,3'-iminodipropionitrile results in increased lipid catabolic process], in Serum (PMID 31468582)
- the compound inhibits the reaction [[3,3'-iminodipropionitrile results in increased lipid catabolic process] which results in increased abundance of Malondialdehyde], in Corpus Striatum (PMID 31468582)
- the compound inhibits the reaction [[3,3'-iminodipropionitrile results in increased lipid catabolic process] which results in increased abundance of Malondialdehyde], in Serum (PMID 31468582)
- 2-(2-amino-3-methoxyphenyl)-4H-1-benzopyran-4-one affects the reaction [[the compound co-treated with rhyncophylline] inhibits the reaction [1-Methyl-4-phenylpyridinium results in increased negative regulation of mitotic cell cycle]], in PC12 Cells (PMID 33645131)
- 2-(4-morpholinyl)-8-phenyl-4H-1-benzopyran-4-one affects the reaction [[the compound co-treated with rhyncophylline] inhibits the reaction [1-Methyl-4-phenylpyridinium results in increased negative regulation of mitotic cell cycle]], in PC12 Cells (PMID 33645131)
- [the compound co-treated with rhyncophylline] inhibits the reaction [1-Methyl-4-phenylpyridinium results in increased negative regulation of mitotic cell cycle], in PC12 Cells (PMID 33645131)
- Lithium Chloride affects the reaction [[the compound co-treated with rhyncophylline] inhibits the reaction [1-Methyl-4-phenylpyridinium results in increased negative regulation of mitotic cell cycle]], in PC12 Cells (PMID 33645131)
- 4-benzyl-2-methyl-1,2,4-thiadiazolidine-3,5-dione inhibits the reaction [[[Glucose co-treated with the compound] affects protein import into nucleus] which affects the import of NFE2L2 protein], in Myocytes, Cardiac, Cell Line, Cell Nucleus (PMID 33764184)
- [Glucose co-treated with the compound] affects protein import into nucleus, in Myocytes, Cardiac, Cell Line, Cell Nucleus (PMID 33764184)
- [[Glucose co-treated with the compound] affects protein import into nucleus] which affects the import of NFE2L2 protein, in Myocytes, Cardiac, Cell Line, Cell Nucleus (PMID 33764184)
- the compound inhibits the reaction [Glucose affects regulation of mitochondrial membrane potential], in Myocytes, Cardiac, Cell Line, Mitochondria (PMID 33764184)
- the compound inhibits the reaction [Glucose results in increased release of cytochrome c from mitochondria], in Myocytes, Cardiac, Cell Line (PMID 33764184)
- 4-benzyl-2-methyl-1,2,4-thiadiazolidine-3,5-dione inhibits the reaction [the compound inhibits the reaction [Glucose results in decreased superoxide dismutase activity]], in Myocytes, Cardiac, Cell Line (PMID 33764184)
- the compound inhibits the reaction [Glucose results in decreased superoxide dismutase activity], in Myocytes, Cardiac, Cell Line (PMID 33764184)
- NFE2L2 protein affects the reaction [the compound inhibits the reaction [Glucose results in decreased superoxide dismutase activity]], in Myocytes, Cardiac, Cell Line (PMID 33764184)

Compound: gastrodin (MeSH C045345)
